MNXR200148: reaction in the MetaNetX namespace

Reaction: (S)-lactate (MNXM1371363) + a menaquinone (MNXM732747) = pyruvate (MNXM23) + a menaquinol (MNXM736185)
Not balanced or not checked.
Compounds:
- (S)-lactate (MNXM1371363; chebi:16651), C3H5O3, charge -1, SMILES C[C@H](O)C(=O)[O-]
- a menaquinone (MNXM732747; metacycM:Menaquinones), C16H15O2*, charge 0, SMILES [*]C/C(C)=C/CC1=C(C)C(=O)C2=CC=CC=C2C1=O
- pyruvate (MNXM23; chebi:15361), C3H3O3, charge -1, SMILES CC(=O)C(=O)[O-]
- a menaquinol (MNXM736185; metacycM:Menaquinols), C16H17O2*, charge 0, SMILES [*]C/C(C)=C/CC1=C(C)C(O)=C2C=CC=CC2=C1O
EC numbers: 1.1.5

The same reaction in each source database:
- MetaCyc RXN-23594: a menaquinone + (S)-lactate => a menaquinol + pyruvate
